# Aminoacyl-tRNA biosynthesis, prokaryotes
KEGG module M00360
Type: Functional set
This entry has been withdrawn from the current release.

[Required orthologs, block by block]
(1) alanyl-tRNA synthetase (AARS, alaS, K01872) Genes: human AARS1, AARS2; budding yeast ALA1; Arabidopsis ALATS, EMB1030; E. coli alaS.
(2) arginyl-tRNA synthetase (RARS, argS, K01887) Genes: human RARS2, RARS1; budding yeast RRS1, MSR1; Arabidopsis AT1G66530, emb1027; E. coli argS.
(3) asparaginyl-tRNA synthetase (NARS, asnS, K01893) or aspartyl-tRNA synthetase (DARS2, aspS, K01876) or nondiscriminating aspartyl-tRNA synthetase (aspC, aspS, K09759) Genes: human NARS1, NARS2, DARS1, DARS2; budding yeast SLM5, DED81, MSD1; Arabidopsis SYNC3, NS2, NS1, SYNC1, AT4G33760; E. coli asnS, aspS.
(4) cysteinyl-tRNA synthetase (CARS, cysS, K01883) Genes: human CARS2, CARS1; budding yeast CRS1; Arabidopsis SYCO_ARATH, AT3G56300, AT5G38830; E. coli cysS.
(5) glutaminyl-tRNA synthetase (QARS, glnS, K01886) or glutamyl-tRNA synthetase (EARS, gltX, K01885) or nondiscriminating glutamyl-tRNA synthetase (gltX, K09698) Genes: human QARS1, EARS2; budding yeast GLN4, GUS1, MSE1; Arabidopsis OVA9, AT5G19720, AT5G26710, ERS; E. coli glnS, gltX.
(6) [complex of glycyl-tRNA synthetase alpha chain (glyQ, K01878) + glycyl-tRNA synthetase beta chain (glyS, K01879)] or glycyl-tRNA synthetase (glyQS, K14164) or glycyl-tRNA synthetase (GARS, glyS1, K01880) Genes: human GARS1; budding yeast GRS1, GRS2; Arabidopsis EDD1, AT1G29870, AT1G29880, AT3G44740; E. coli glyQ, glyS.
(7) histidyl-tRNA synthetase (HARS, hisS, K01892) Genes: human HARS2, HARS1; budding yeast HTS1; Arabidopsis AT3G02760, HRS1, AT5G03406; E. coli hisS.
(8) isoleucyl-tRNA synthetase (IARS, ileS, K01870) Genes: human IARS1, IARS2; budding yeast ILS1, ISM1; Arabidopsis AT4G10320, OVA2; E. coli ileS.
(9) leucyl-tRNA synthetase (LARS, leuS, K01869) Genes: human LARS2, LARS1; budding yeast NAM2, CDC60; Arabidopsis AT1G09620, EMB2369; E. coli leuS.
(10) lysyl-tRNA synthetase, class II (KARS, lysS, K04567) or lysyl-tRNA synthetase, class I (lysK, K04566) Genes: human KARS1; budding yeast KRS1, MSK1; Arabidopsis ATKRS-1, OVA5; E. coli lysS, lysU.
(11) methionyl-tRNA synthetase (MARS, metG, K01874) Genes: human MARS1, MARS2; budding yeast MSM1, MES1; Arabidopsis OVA1, AT4G13780; E. coli metG.
(12) complex of phenylalanyl-tRNA synthetase alpha chain (FARSA, pheS, K01889) + phenylalanyl-tRNA synthetase beta chain (FARSB, pheT, K01890) Genes: human FARS2, FARSA, FARSB; budding yeast FRS2, MSF1, FRS1; Arabidopsis AT3G58140, AT4G39280, AT1G72550; E. coli pheS, pheT.
(13) prolyl-tRNA synthetase (PARS, proS, K01881) Genes: human PARS2; budding yeast AIM10, YHR020W; Arabidopsis AT3G62120, AT5G10880, OVA6; E. coli proS.
(14) seryl-tRNA synthetase (SARS, serS, K01875) Genes: human SARS2, SARS1; budding yeast SES1, DIA4; Arabidopsis SRS, AT5G27470; E. coli serS.
(15) threonyl-tRNA synthetase (TARS, thrS, K01868) Genes: human TARS3, TARS1, TARS2; budding yeast THS1, MST1; Arabidopsis AT1G17960, AT1G18130, EMB2761, AT5G26830; E. coli thrS.
(16) tryptophanyl-tRNA synthetase (WARS, trpS, K01867) Genes: human WARS2, WARS1; budding yeast MSW1, WRS1; Arabidopsis OVA4, AT3G04600; E. coli trpS.
(17) tyrosyl-tRNA synthetase (YARS, tyrS, K01866) Genes: human YARS2, YARS1; budding yeast TYS1, MSY1; Arabidopsis AT1G28350, AT2G33840, EMB2768; E. coli tyrS.
(18) valyl-tRNA synthetase (VARS, valS, K01873) Genes: human VARS2, VARS1; budding yeast VAS1; Arabidopsis TWN2, AT1G27160, EMB2247; E. coli valS.
(19) optionally O-phosphoseryl-tRNA synthetase (sepRS, K07587)
(20) optionally pyrrolysyl-tRNA synthetase (pylS, K11627)
(21) optionally elongation factor P--(R)-beta-lysine ligase (epmA, poxA, K04568) Genes: E. coli epmA.
(22) optionally cysteinyl-tRNA synthetase, unknown class (cysS1, K01884)

[Logical definition]
K01872 K01887 (K01893,K01876,K09759) K01883 (K01886,K01885,K09698) ((K01878+K01879),K14164,K01880) K01892 K01870 K01869 (K04567,K04566) K01874 K01889+K01890 K01881 K01875 K01868 K01867 K01866 K01873 -K07587 -K11627 -K04568 -K01884
